N-(omega)-Hydroxyarginine (cpd03527) in ModelSEED biochemistry

formula C6H15N4O3, charge 1, mass 190.0; SMILES NC(NCCC[C@H]([NH3+])C(=O)[O-])=[NH+]O; InChIKey FQWRAVYMZULPNK-BYPYZUCNSA-O

Synonyms: N(omega)-Hydroxy-L-arginine; N(omega)-Hydroxyarginine

KEGG C05933; BiGG nwharg

Formed in:
- NADPH + O2 + L-Arginine + H+ => H2O + NADP + N-(omega)-Hydroxyarginine (rxn00400, EC 1.14.13.39)
- NADH + O2 + L-Arginine + H+ => H2O + NAD + N-(omega)-Hydroxyarginine (rxn40008)
Consumed in:
- NADPH + O2 + 2 N-(omega)-Hydroxyarginine => NADP + 5 H+ + 2 Citrulline + 2 NO (rxn00082, EC 1.14.13.39)
- NADPH + 2 O2 + 2 N-(omega)-Hydroxyarginine => 2 H2O + NADP + H+ + 2 Citrulline + 2 NO (rxn14091, EC 1.14.13.165, 1.14.13.39)
- NADH + 2 O2 + 2 N-(omega)-Hydroxyarginine => 2 H2O + NAD + H+ + 2 Citrulline + 2 NO (rxn40009)
- H2O + N-(omega)-Hydroxyarginine => Ornithine + Hydroxyurea (rxn40260, EC 3.5.3.25)